Proposed flavonoid biosynthesis pathway in raspberry
Nonsense Mutation Inside Anthocyanidin Synthase Gene Controls Pigmentation in Yellow Raspberry (Rubus idaeus L.). Muhammad Z. Rafique, et al. Front Plant Sci. 2016;7:1892. PMC5165238, F6

Proposed flavonoid biosynthesis pathway in raspberry. F3H, flavanone 3β-hydroxylase; DFR, dihydroflavonol 4-reductase; ANS, anthocyanidin synthase; UFGT, UDPG-flavonoid-glycosyltransferase; ANR, anthocyanidin reductase; LAR, leucoanthocyanidin reductase; and FLS, flavonol synthase. The red crosses indicate the blocked step of anthocyanin biosynthetic pathway at ANS level leading to the absence of anthocyanin pigments.

Possible Homo sapiens genes, matched automatically to the figure's text: PTPRF
